Curated chemical-gene interactions, Comparative Toxicogenomics Database
Organism: Danio rerio

Effects on cell and tissue processes:
- the compound inhibits the reaction [triphenyl phosphate results in increased pericardium morphogenesis], in Embryo, Nonmammalian, Pericardium (PMID 29529285)

Compound: pirinixic acid (MeSH C006253)
